MIR6505 (Homo sapiens): relations recorded in Comparative Toxicogenomics Database
Gene-to-gene relations here were derived automatically, often by joining two papers through a shared chemical. They need not mean that one gene acts on the other.

MIR6505 has its expression controlled by NAT10 [PMID 35877022].
MIR6505 is affected by decabromodiphenyl ether [PMID 34166751].